A compound

Properties
* Formula: C7H13N3O2R2

Reactions
* this compound + Spermidine <=> [eIF5A-precursor]-deoxyhypusine + 1,3-Diaminopropane (R05329, EC 2.5.1.46)
* Dehydrospermidine + this compound <=> N-(4-Aminobutylidene)-[eIF5A-precursor]-lysine + 1,3-Diaminopropane (R07479, EC 2.5.1.46)
* N-(4-Aminobutylidene)-[eIF5A-precursor]-lysine + this compound <=> N-(4-Aminobutylidene)-[eIF5A-precursor]-lysine + this compound (R07480, EC 2.5.1.46)

Name of this compound: [eIF5A-precursor]-lysine
KEGG compound C07281
Also called: [enzyme]-lysine

Comment
* Generic compound in reaction hierarchy

Cross-references
* PubChem: 9490
